Pathway figure: Retinoid transport and transformations in vision
Paper: Photic generation of 11-cis-retinal in bovine retinal pigment epithelium. Jianye Zhang, et al. J Biol Chem. 2019 Dec 13;294(50):19137-19154. PMC6916499, F1
Possible Homo sapiens genes, matched automatically to the figure's text: LRAT, RPE65, RDH5

Caption: Schematic representation of retinoid transport and transformations in vision. Conversion of all-trans-retinal to 11-cis-retinal occurs through the classical visual cycle (black arrows) or the pathway described in this work, involving the RPE-retinal G-protein–coupled receptor (RGR) in the RPE under visible light (blue box).
